RNF32 (Homo sapiens): relations recorded in Comparative Toxicogenomics Database
Gene-to-gene relations here were derived automatically, often by joining two papers through a shared chemical. They need not mean that one gene acts on the other.

RNF32 has its expression controlled by NOG [PMID 27188386].
RNF32 is affected by 17beta-estradiol [PMID 19619570]; 2,3,7,8-tetrachlorodibenzodioxine [PMID 19619570, 33387578]; CGP 52608 [PMID 28238834]; acrylamide [PMID 32763439]; benzo[a]pyrene [PMID 22316170]; bisphenol A [PMID 31715268]; butanal [PMID 26079696]; dorsomorphin [PMID 27188386]; folic acid [PMID 21867686]; formaldehyde [PMID 23649840]; hydrogen peroxide [PMID 18951874]; leflunomide [PMID 28988120]; mercury dichloride [PMID 27188386]; methylarsonous acid [PMID 18448484]; methylmercury chloride [PMID 28001369]; pentanal [PMID 26079696]; sodium arsenite [PMID 18448484]; trichostatin A [PMID 24935251]; tris(2-butoxyethyl) phosphate [PMID 29024780].
RNF32 is in a complex with RORA.